L-lysine biosynthesis via DAP pathway in Endomicrobium trichonymphae

Class: Amino-acid biosynthesis

Sub-pathway: (S)-tetrahydrodipicolinate from L-aspartate
Step 3 of 4: 4-hydroxy-tetrahydrodipicolinate synthase, gene dapA (TGRD_641), UniProt B1GYN1, EC 4.3.3.7
  L-aspartate 4-semialdehyde + pyruvate = (2S,4S)-4-hydroxy-2,3,4,5-tetrahydrodipicolinate + H2O + H(+) [RHEA:34171]
  Location: Cytoplasm
  Function: Catalyzes the condensation of (S)-aspartate-beta-semialdehyde [(S)-ASA] and pyruvate to 4-hydroxy-tetrahydrodipicolinate (HTPA).
  Evidence for the pathway: by sequence model
